EC 3.1.26.13: retroviral ribonuclease H (BRENDA) (part 12 of 13)
Reaction: Endohydrolysis of RNA in RNA/DNA hybrids. Three different cleavage modes: 1. sequence-specific internal cleavage of RNA. Human immunodeficiency virus type 1 and Moloney murine leukemia virus enzymes prefer to cleave the RNA strand one nucleotide away from the RNA-DNA junction. 2. RNA 5'-end directed cleavage 13-19 nucleotides from the RNA end. 3. DNA 3'-end directed cleavage 15-20 nucleotides away from the primer terminus.

Subunits:
- RNase H activity is associated with the p66 component of reverse transcriptase; Human Immunodeficiency Virus [Starnes 1989]
- enzyme domain organization, overview; Human immunodeficiency virus 1 [Slack 2015]
- monomer/dimer structural variations of helix B-helix D, overview; Human immunodeficiency virus 1 [Zheng 2016]
- reverse transcriptase RT-RNase H domain structure compare to other RNases H (EC 3.1.13.2), overview; Human immunodeficiency virus 1 [Moelling 2017]
- the folded structure of the HIV-1 RNase H domain takes the form of a 5-stranded mixed beta-sheet flanked by four alpha helices in an asymmetric distribution, structure comparisons, overview. The p66 subunit is subdivided into three domains: the N-terminal polymerase domain, the C-terminal ribonuclease RNase H domain, and connection domain that links the two functional regions; Human immunodeficiency virus 1 [Beilhartz 2010]
- dimer; Human immunodeficiency virus 1 [Chung 2011, Zheng 2016]
- dimer (1 * 51000, p51 subunit, + 1 * 66000, p66 subunit, of HIV reverse transcriptase, SDS-PAGE); Human immunodeficiency virus 1 [Singh 2010]
- dimer (the mature form of reverse transcriptase (RT) is a heterodimer comprising the intact 66-kDa subunit (p66) and a smaller 51-kDa subunit (p51) that is generated by removal of most of the RNase H (RNH) domain from a p66 subunit by proteolytic cleavage between residues 440 and 441); Human immunodeficiency virus 1 [Slack 2015]
- dimer HIV-1 RT; Human immunodeficiency virus 1 [Rausch 2002]
- monomer (1 * 71000, SDS-PAGE of recombinant enzyme with deletion of 204 nucleotides at the 3'-terminus); Moloney murine leukemia virus [Roth 1985]

Molecular weight:
- 110000 Da (glycerol gradient centrifugation); Human Immunodeficiency Virus [Starnes 1989]
- 51000 Da (1 * 51000, p51 subunit, + 1 * 66000, p66 subunit, of HIV reverse transcriptase, SDS-PAGE); Human immunodeficiency virus 1 [Singh 2010]
- 66000 Da (1 * 51000, p51 subunit, + 1 * 66000, p66 subunit, of HIV reverse transcriptase, SDS-PAGE); Human immunodeficiency virus 1 [Singh 2010]
- 71000 Da (glycerol gradient centrifugation); Moloney murine leukemia virus [Roth 1985]

pH optimum:
- 7.4 (enzyme domain-substrate cross-linking assay at); Human immunodeficiency virus 1 [Figiel 2017]
- 7.5 (assay at); Human immunodeficiency virus 1 [Brehm 2008, Yanagita 2011, Zheng 2016]
- 7.6 (assay at); Moloney murine leukemia virus [Mizuno 2010]
- 7.8 (assay at); Human immunodeficiency virus 1, Moloney murine leukemia virus, Human immunodeficiency virus type 1 group M subtype B [Xu 2010, Kumar 2010, Su 2010, Lu 2010, Corona 2016, Ngoutane Mfopa 2018]
- 8 (RNase H assay at); Human immunodeficiency virus 1 [Figiel 2017]
- 8 (assay at); Human immunodeficiency virus 1, Moloney murine leukemia virus, Human immunodeficiency virus type 1 group M subtype B [Farias 2011, Biondi 2010, Billamboz 2011b, Chung 2011, Boyer 2018, Murelli 2016, Permanasari 2015]
- 8-8.5; Human Immunodeficiency Virus [Starnes 1989]
- 8-8.5 (assay at); Moloney murine leukemia virus [Radzvilavicius 2012]

Temperature optimum:
- 22 °C (assay at room temperature); Human immunodeficiency virus 1 [Lu 2010]
- 25 °C (assay at); Moloney murine leukemia virus, Human immunodeficiency virus 1 [Radzvilavicius 2012, Zheng 2016]
- 30 °C (assay at); Human immunodeficiency virus 1 [Permanasari 2015]
- 37 assay at; Human immunodeficiency virus 1 [Rausch 2002]
- 37 °C (RNase H assay at); Human immunodeficiency virus 1 [Figiel 2017]
- 37 °C (assay at); Human immunodeficiency virus 1, Moloney murine leukemia virus, Human immunodeficiency virus type 1 group M subtype B [Brehm 2008, Mizuno 2010, Xu 2010, Farias 2011, Yanagita 2011, Kumar 2010, Biondi 2010, Billamboz 2011b, Chung 2011, Su 2010, Corona 2016, Boyer 2018, Murelli 2016, Ngoutane Mfopa 2018]

Thermal stability:
- 29.7 °C (melting temperature, mutant H638G); Moloney murine leukemia virus [Goedken 1999]
- 29.7 °C (melting temperature, wild-type); Moloney murine leukemia virus [Goedken 1999]
- 29.9 °C (melting temperature, wild-type, presence of 25 mM NaCl); Moloney murine leukemia virus [Goedken 1999]
- 34.1 °C (melting temperature, wild-type, presence of 1 mM Mg2+); Moloney murine leukemia virus [Goedken 1999]
- 35.8 °C (melting temperature, mutant E562Q); Moloney murine leukemia virus [Goedken 1999]
- 39.2 °C (melting temperature, mutant D653N); Moloney murine leukemia virus [Goedken 1999]
- 42 °C (melting temperature, wild-type, presence of 1 mM Mn2+); Moloney murine leukemia virus [Goedken 1999]
- 43.5 °C (melting temperature, mutant H638G, presence of 1 mM Mn2+); Moloney murine leukemia virus [Goedken 1999]
- 43.6 °C (wild-type, 50% residual activity after a 10 min incubation); Moloney murine leukemia virus [Mizuno 2010]
- 45.8 °C (melting temperature, mutant D524N); Moloney murine leukemia virus [Goedken 1999]
- 46.2 °C (wild-type, 50% residual activity after a 10 min incubation, presence of primer-template); Moloney murine leukemia virus [Mizuno 2010]
- 46.3 °C (melting temperature, mutant D524N, presence of 1 mM Mn2+); Moloney murine leukemia virus [Goedken 1999]
- 46.9 °C (melting temperature, mutant D653N, presence of 1 mM Mn2+); Moloney murine leukemia virus [Goedken 1999]
- 47.3 °C (mutant D524A, 50% residual activity after a 10 min incubation); Moloney murine leukemia virus [Mizuno 2010]
- 48.4 °C (melting temperature, mutant D583N, presence of 1 mM Mn2+); Moloney murine leukemia virus [Goedken 1999]
- 48.8 °C (melting temperature, mutant E562Q, presence of 1 mM Mn2+); Moloney murine leukemia virus [Goedken 1999]
- 48.9 °C (melting temperature, mutant D583N); Moloney murine leukemia virus [Goedken 1999]
- 49.7 °C (mutant D524A, 50% residual activity after a 10 min incubation, presence of primer-template); Moloney murine leukemia virus [Mizuno 2010]

Crystal structure:
- 2.80 A and 2.04 A resolution crystal structures of inhibitor, beta-thujaplicinol, bound at the RNase H active site of both HIV-1 RT and an isolated RNase H domain. beta-Thujaplicinol chelates two divalent metal ions at the RNase H active site; Human immunodeficiency virus 1 [Himmel 2009]
- crystal structure analysis, overview. The pyrimidinol carboxylic acids is successful crystallized with Mn2+ and the isolated HIV RNase H domain; Human immunodeficiency virus 1 [Beilhartz 2010]
- crystal structure of domain swapped Rnase H, overview; Human immunodeficiency virus 1 [Zheng 2016]
- determination and analysis of crystal structure of enzyme mutant C280S in complex with inhibitor 6-benzyl-3-hydroxythieno[2,3-d]pyrimidine-2,4(1H,3H)-dione, PDB ID 6AOC, hanging drop vapor diffusion method, mixing of 11 mg/ml protein in 10 mM MnCl2, 5 mM tris(2-carboxyethyl)phosphine (TCEP) HCl, 0.5% beta-octylglucoside, and 1 mM 6-benzyl-3-hydroxythieno[2,3-d]pyrimidine-2,4(1H,3H)-dione in a 1:1 ratio with crystallization solution containing 15% PEG 3500, 0.1 M sodium potassium phosphate, 5% ethylene glycol, and 0.1 M Tris, pH 6.5, large, blocky crystals grow at 18°C in 2-3 days, molecular replacement using structure PDB ID 4KFB as the initial search model; Human immunodeficiency virus 1 [Kankanala 2017]
- docking simulation studies. Residue His 539 and two metal ions in the RNase H catalytic center are involved in inhibition by compounds 5-nitrofuran-2-carboxylic acid adamantan-1-carbamoyl methyl ester and 5-nitrofuran-2-carboxylic acid [[4-(4-bromophenyl)-thiazol-2-yl]-(tetrahydrofuran-2-ylmethyl)-carbamoyl]-methyl ester; Human immunodeficiency virus 1 [Fuji 2009]
- HIV-1 reverse transcriptase mutant form RT52A in complex with rilpivirine and an RNase H inhibitor XZ462, hanging drop vapor diffusion method, the crystallization solution contains 10% PEG 8000, 50 mM imidazole, pH 6.8, 10 mM spermine, 15 mM MgSO4, and 100 mM (NH4)2SO4, crystals of the RT-rilpivirine (RPV) complex are soaked for 30 min with 2 mM compound XZ462 in the crystallization solution in presence of 15 mM MgSO4, X-ray diffraction structure determination and analysis at 1.51-2.2 A resolution, molecular replacement using the 1.51 A resolution structure of the HIV-1 RT-rilpivirine complex (PDB ID 4G1Q) as template; Human immunodeficiency virus type 1 group M subtype B [Boyer 2018]
- in complex with substrate, hanging drop vapor diffusion method, using 50 mM Bis-Tris propane-HCl pH 7.0, 10% PEG 8000 (w/v), 100 mM ammonium sulfate, 5% glycerol (v/v), 5% sucrose (w/v) and 20 mM MgCl2; Human immunodeficiency virus 1 [Das 2014]
- isolated recombinant RNase H domain, to 2.4 A resolution. The protein folds into a five-stranded mixed beta sheet flanked by an asymmetric distribution of four alpha helices. Two divalent metal cations bind in the active site surrounded by a cluster of four conserved acidic amino acid residues. The peptide bond cleaved by HIV-1 protease near the polymerase-RNase H junction of polypeptide p66 is completely inaccessible to solvent in the structure reported here, suggesting that the homodimeric p66-p66 precursor of mature RT is asymmetric with one of the two RNase H domains at least partially unfolded; Human immunodeficiency virus 1 [Davies II 1991]
- modeling of the kinetic refolding intermediate using a C-terminal deletion fragment lacking helix E. Like the kinetic intermediate, this variant folds rapidly and shows a decrease in stability; Human immunodeficiency virus 1 [Kern 1998]
- purified p66/p51 HIV-1 reverse transcriptase 52A variant in complex with inhibitors manicol and TMC278, 0.0012 ml of 20 mg/mL protein in 9.2 mM Tris, pH 8.0, 68.7 mM NaCl, 3.6 mM manganese sulfate, 0.7 mM tris(2-carboxyethyl) phosphine, 0.27% w/v, beta-ocytl glucopyranoside, 7% v/v DMSO, 0.9 mM manicol, and 0.7 mM TMC278, mixed with 0.0012 ml of reservoir solution containing 50 mM HEPES pH 7.5, 100 mM ammonium sulfate, 15 mM manganese sulfate, 10 mM spermine, 5 mM TCEP, and 11% w/w PEG 8000, X-ray diffraction structure determination and analysis at 2.7 A resolution, modeling; Human immunodeficiency virus 1 [Chung 2011]
- purified recombinant detagged enzyme, mixing of 8-10 mg/ml protein in 20 mM potassium phosphate, pH 7.0, and 1 mM inhibitor nevirapine, with reservoir buffer containing 100 mM sodium cacodylate, pH 6.8, and 800 mM sodium citrate, in a 1:1 ratio, X-ray diffraction structure determination and analysis. Isolated RNase H domain is crystallized in a buffer containing 100 mM sodium citrate, pH 5.0, and 15 to 20% PEG-8000. Crystals are harvested for inhibitor soaking in the reservoir solution with the addition of 50 mM MnCl2, and 1 mM inhibitor nevirapine, at 4°C. Mn2+ is used as a surrogate for Mg2+ since soaking experiments with Mg2+ cannot reproducibly yield structures with inhibitor bound; Human immunodeficiency virus 1 [Su 2010]
- purified wild-type enzyme in complex with polypurine tract RNA:DNA oligonucleotide, hanging drop vapour diffusion method, mixing of equal volumes of protein and precipitant solution, the latter contains 100 mM cacodylate, pH 5.6, 29-31% saturated ammonium sulfate, 4°C, X-ray diffraction structure determination and analysis at 3.0 A resolution, molecular replacement; Human immunodeficiency virus 1 [Sarafianos 2001]
- solution structural dynamics. Enzyme is an asymmetric heterodimer of two subunits, p66 and p51. The two subunits have the same N-terminal sequence, with the p51 subunit lacking the C-terminal RNase H domain. The p66 subunit contains the polymerase and RNase H catalytic sites. H/D exchange indicates that the RNase H domain of p66 is very flexible; Human immunodeficiency virus 1 [Seckler 2009]
- study on dynamics of RT in unliganded and inhibitor-bound forms by structure-based approach. Non-nucleoside RT inhibitors such as nevirapine interfere directly with the global hinge-bending mechanism that controls the cooperative motions of the p66 fingers and thumb subdomains. The net effect of nevirapine binding is to change the direction of domain movements rather than suppress their mobilities. The second generation non-nucleoside reverse transcriptase inhibitor, efavirenz, on the other hand, shows the stronger effect of simultaneously reorienting domain motions and obstructing the p66 thumb fluctuations. A second hinge site controlling the global rotational reorientations of the RNase H domain is identified; Human immunodeficiency virus 1 [Temiz 2002]

Cloning:
- cloning a His-tagged p66 or p51 HIV-1 RT DNA fragment into the pQE-9 vector and expression in Escherichia coli strain BL21(DE3)pLys; Human immunodeficiency virus 1 [Yanagita 2011]
- expressed in Escherichia coli BL21(DE3) cells; Human immunodeficiency virus 1 [Das 2014]
- expressed in Escherichia coli XL1 Blue cells; Human immunodeficiency virus 1 [Alvarez 2013]
- expression in Escherichia coli; Saccharomyces cerevisiae, Moloney murine leukemia virus [Lener 2002, Mizuno 2010]
- expression of His-tagged enzyme; Human immunodeficiency virus 1 [Su 2010]
- expression of His6-tagged p66/p51 HIV-1 reverse transcriptase p51/p66 52A variant C280S, the p66 subunit also contains the mutations K172A and K173A; Human immunodeficiency virus 1 [Chung 2011]
- expression of RNase H domain from residue Y427 to L560 as fusion protein in Escherichia coli; Human immunodeficiency virus 1 [Davies II 1991]
- expression of RNase H, in an N-terminally His-tagged construct designed to encode the p51 subunit joined by a linker to the thumb (T), connection (C), and RNase H (R) domains of p66, in Escherichia coli strain MIC2067(DE3) lacking endogenous RNase HI and HII as soluble protein. The construct G provides sufficient RNase H activity to complement Escherichia coli growth at 42°C; Human immunodeficiency virus 1 [Farias 2011]
- expression of the isolated RNase H domain in Escherichia coli; Human immunodeficiency virus 1 [Kern 1998]
- isolated 125-residue RNase H domain consisiting of residues G436-L560 of polypepitde p6; Human immunodeficiency virus 1 [Cirino 1993]
- recombinant expression of both enzyme subunits, N-terminally His-tagged p66 and p51 subunit mutants C282S of HIV-1, in Escherichia coli strain BL21 Rosetta; Human immunodeficiency virus 1 [Figiel 2017]
- recombinant expression of enzyme mutant C280S; Human immunodeficiency virus 1 [Kankanala 2017]
- recombinant expression of His-tagged enzyme in Escherichia coli strain M15; Human immunodeficiency virus type 1 group M subtype B [Corona 2016]
- recombinant expression of mutant constructs; Human immunodeficiency virus 1 [Zheng 2016]
- recombinant expression of wild-type and mutant RNase H RNH domains (residues 427-560) in Escherichia coli strain Rosetta 2 (DE3) as N-terminally His6-SUMO-fused proteins; Human immunodeficiency virus 1 [Slack 2015]
- recombinant overexpression of wild-type enzyme and chimeric mutants in Escherichia coli strain MIC2067 (DE3); Human immunodeficiency virus 1 [Permanasari 2015]
- separate expression of subunits in Escherichia coli; Human immunodeficiency virus 1 [Seckler 2009]
- the entire RNase H region of reverse transcriptase RT is encoded in codons 431-560, DNA and amino acid sequence determination and analysis, genotyping Human immunodeficiency virus type 1 subtype C [Ngcapu 2017]
- transfection of HEK 293 cells; Human immunodeficiency virus 1 [Julias 2002]

Purification:
- a HIV-1 RNase H specific inhibitor from the hydroxyimide class, that contains a primary amine with a long nonfunctional linker, is conjugated to NHS-activated HiTrap HP resins for use in affinity chromatographic HIV reverse transcriptase purifcation. Purification of untagged HIV-1 RT using an avidin affinity column in presence of Mg2+, method evaluations, overview; Human immunodeficiency virus 1 [Lu 2010]
- HiTrap column chromatography and Superdex 200 gel filtration; Human immunodeficiency virus 1 [Zheng 2012]
- Ni-NTA agarose column chromatography; Human immunodeficiency virus 1 [Alvarez 2013]
- Ni-NTA column chromatography and heparin column chromatography; Human immunodeficiency virus 1 [Das 2014]
- recombinant enzyme mutant C280S; Human immunodeficiency virus 1 [Kankanala 2017]
- recombinant His-tagged enzyme by nickel affinity chromatography, the His6 tag is removed by proteolysis with thrombin, followed by gel filtration; Human immunodeficiency virus 1 [Su 2010]
- recombinant His-tagged enzyme from Escherichia coli strain M15 by nickel and heparin affinity chromatography; Human immunodeficiency virus type 1 group M subtype B [Corona 2016]
- recombinant His-tagged p66 or p51 HIV-1 RT DNA fragment from Escherichia coli strain BL21(DE3)pLys by nickel affinity chromatography, expression of a heterodimer of wild-type or F160S and C280S mutant p66 and p51 using plasmid vector RT69A in Escherichia coli strain Rosetta; Human immunodeficiency virus 1 [Yanagita 2011]
- recombinant His6-tagged p66/p51 HIV-1 reverse transcriptase 52A variant C280S by nickel affinity chromatography, the tag is cleaved by HRV14 3C protease; Human immunodeficiency virus 1 [Chung 2011]
- recombinant mutant constructs by gel filtration; Human immunodeficiency virus 1 [Zheng 2016]
- recombinant N-terminally His-tagged p66 and p51 subunit mutants C282S from Escherichia coli strain BL21 Rosetta by nickel affinity chromatography, dialysis, heparin affinity chromatography, and gel filtration; Human immunodeficiency virus 1 [Figiel 2017]
- recombinant N-terminally His6-SUMO-fused wild-type and mutant RNase H RNH domains (residues 427-560) from Escherichia coli strain Rosetta 2 (DE3) by nickel affinity chromatography and gel filtration, the N-terminal His6-SUMO fusion is removed by digestion with histidine tagged ubiquitin-like-protein specific protease (ULP1); Human immunodeficiency virus 1 [Slack 2015]
- recombinant wild-type enzyme and chimeric mutants from Escherichia coli strain MIC2067 (DE3) by dialysis of cell-free enzyme extract, anion and cation exchange chromatography, dialysis, and gel filtration; Human immunodeficiency virus 1 [Permanasari 2015]
- soluble recombinant RNase H, in an N-terminally His-tagged construct, p51-G-TCR construct, designed to encode the p51 subunit joined by a linker to the thumb (T), connection (C), and RNase H (R) domains of p66, from Escherichia coli strain MIC2067(DE3) by nickel affinity chromatography; Human immunodeficiency virus 1 [Farias 2011]

Renaturation:
- Refolding of the isolated HIV RNase H domain shows a kinetic intermediate detectable by stopped-flow far UV circular dichroism and pulse-labeling H/D exchange. In this intermediate, strands 1, 4, and 5 as well as helices A and D appear to be structured. Compared to its homolog from Escherichia coli, the rate limiting step in refolding of HIV RNase H appears closer to the native state. This kinetic intermediate has been modeled using a C-terminal deletion fragment lacking helix E. Like the kinetic intermediate, this variant folds rapidly and shows a decrease in stability; Human immunodeficiency virus 1 [Kern 1998]

Application:
- analysis (use of 6-phenylpyrrolocytidine as a sensitive fluorescent reporter group being non-disruptive to structure and the enzymatic activity of RNase H. A RNA/DNA hybrid possessing a single 6-phenylpyrrolocytidine insert is an excellent substrate for HIV-1 RT Ribonuclease H and rapidly reports cleavage of the RNA strand with a 14-fold increase in fluorescence intensity. The 6-phenylpyrrolocytidine-based assay for RNase H is superior to the traditional molecular beacon approach in terms of responsiveness, rapidity and ease. The assay is amenable to high-throughput microplate assay format); Human immunodeficiency virus 1 [Wahba 2010]
- analysis (use of a commercially available computed radiography system for dental radiography to produce images from radiolabeled polyacrylamide gel electrophoresis assays and its application for quantitative analyses of the human immunodeficiency virus type 1 reverse transcriptase polymerase-independent ribonuclease H activity monitored by PAGE analysis. The methodology allows quantifying effectively the RNase H catalyses and the obtained data are in good agreement with previous reference works); Human immunodeficiency virus 1 [Esposito 2009]
- drug development (RNase H activity is an attractive target for a new class of antiviral drugs); Human immunodeficiency virus 1 [Yanagita 2011]
- drug development (the HIV RT-associated RNase H is avaluable drug target); Human immunodeficiency virus 1 [Wang 2018b]
- drug development (the enzyme is a drug target); Human immunodeficiency virus 1 [Ngoutane Mfopa 2018]
- drug development (the enzyme is a target for the development of effective dual HIV-1 IN and RNase H inhibitors); Human immunodeficiency virus 1 [Yang 2018]
- medicine (activating the RNase H prematurely inside the virus particles destroys the viral genome and abrogates viral infectivity); Human Immunodeficiency Virus [Broecker 2012]
- medicine (genotypical and statistical analyzes in HIV-1 reverse transcriptase from antiretroviral treatment-naive and antiretroviral treatment-experienced patients. Within the RNase H domain, change K451 is present in 11% of treatment-experienced patients, but not in treatment-naive patients); Human immunodeficiency virus 1 [Waters 2009]
- medicine (within the RNase domain, mutation K451R is present in viral isolates of 11% of antiviral treatment-experienced patients but remaining 100% conserved among treatment-naive patients); Human immunodeficiency virus 1 [Waters 2009]
- medicine the E312Q, G333E, G335D, V365I, A371V and A376S substitutions in RNase H subdomain of HIV-1 reverse transcriptase are present in 26% of subtype B, whereas the G335D and A371V substitutions are commonly observed in 69% and 75% of non-B HIV-1 isolates, respectively. A significant decline is observed in the viral loads of patients that are infected with HIV-1 carrying these substitutions and are subsequently treated with triple drug regimens, even in the case where zidovudine is included in such regimens. Generally, such single substitutions at the connection subdomain or RNase H domain have no influence on drug susceptibility in vitro by themselves. Instead, they generally enhance zidovudine resistance in the presence of excision-enhancing mutations. However, N348I, A376S and Q509L do confer varying amounts of nevirapine resistance by themselves, even in the absence of excision-enhancing mutations; Human immunodeficiency virus 1 [Hachiya 2009]
- pharmacology (mutations in RNase H can significantly contribute to drug resistance either alone or in combination with nucleoside reverse transcriptase inhibitor-resistance mutations in reverse transcriptase. There exists an equilibrium between nucleoside reverse transcriptase inhibitor incorporation, nucleoside reverse transcriptase inhibitor excision, and resumption of DNA synthesis and degradation of the RNA template by RNase H activity, leading to dissociation of the template-primer and abrogation of HIV-1 replication); Human immunodeficiency virus 1 [Nikolenko 2005]

References:
[Roth 1985] Roth, M.J.; Tanese, N.; Goff, S.P. Purification and characterization of murine retroviral reverse transcriptase expressed in Escherichia coli (1985), J. Biol. Chem., 260, 9326-9335.
[Rausch 2002] Rausch, J.W.; Lener, D.; Miller, J.T.; Julias, J.G.; Hughes, S.H.; Le Grice, S.F.J. Altering the RNase H primer grip of human immunodeficiency virus reverse transcriptase modifies cleavage specificity (2002), Biochemistry, 41, 4856-4865.
[Lener 2002] Lener, D.; Budihas, S.R.; Le Grice, S.F.J. Mutating conserved residues in the ribonuclease H domain of Ty3 reverse transcriptase affects specialized cleavage events (2002), J. Biol. Chem., 277, 26486-26495.
[Brehm 2008] Brehm, J.H.; Mellors, J.W.; Sluis-Cremer, N. Mechanism by which a glutamine to leucine substitution at residue 509 in the ribonuclease H domain of HIV-1 reverse transcriptase confers zidovudine resistance (2008), Biochemistry, 47, 14020-14027.
[Fuji 2009] Fuji, H.; Urano, E.; Futahashi, Y.; Hamatake, M.; Tatsumi, J.; Hoshino, T.; Morikawa, Y.; Yamamoto, N.; Komano, J. Derivatives of 5-nitrofuran-2-carboxylic acid carbamoyl methyl ester inhibit RNase H activity associated with HIV-1 reverse transcriptase (2009), J. Med. Chem., 52, 1380-1387.
[Waters 2009] Waters, J.; ONeal, W.; White, K.; Wakeford, C.; Lansdon, E.; Harris, J.; Svarovskaia, E.; Miller, M.; Borroto-Esoda, K. Mutations in the thumb-connection and RNase H domain of HIV type-1 reverse transcriptase of antiretroviral treatment-experienced patients (2009), Antivir. Ther. (Lond. ), 14, 231-239.
[Starnes 1989] Starnes, M.; Cheng, Y. Human immunodeficiency virus reverse transcriptase-associated RNase H activity (1989), J. Biol. Chem., 264, 7073-7077.
[Cirino 1993] Cirino, N.M.; Kalayjian, R.C.; Jentoft, J.E.; Le Grice, S.F. Fluorimetric analysis of recombinant p15 HIV-1 ribonuclease H (1993), J. Biol. Chem., 268, 14743-14749.
[Nikolenko 2005] Nikolenko, G.; Palmer, S.; Maldarelli, F.; Mellors, J.; Coffin, J.; Pathak, V. Mechanism for nucleoside analog-mediated abrogation of HIV-1 replication: Balance between RNase H activity and nucleotide excision (2005), Proc. Natl. Acad. Sci. USA, 102, 2093-2098.
[Julias 2002] Julias, J.; McWilliams, M.; Sarafianos, S.; Arnold, E.; Hughes, S. Mutations in the RNase H domain of HIV-1 reverse transcriptase affect the initiation of DNA synthesis and the specificity of RNase H cleavage in vivo (2002), Proc. Natl. Acad. Sci. USA, 99, 9515-9520.
[Goedken 1999] Goedken, E.R.; Marqusee, S. Metal binding and activation of the ribonuclease H domain from Moloney murine leukemia virus (1999), Protein Eng., 12, 975-980.
[Kern 1998] Kern, G.; Handel, T.; Marqusee, S. Characterization of a folding intermediate from HIV-1 ribonuclease H (1998), Protein Sci., 7, 2164-2174.
[Temiz 2002] Temiz, N.; Bahar, I. Inhibitor binding alters the directions of domain motions in HIV-1 reverse transcriptase (2002), Proteins Struct. Funct. Genet., 49, 61-70.
[Davies II 1991] Davies II, J.; Hostomska, Z.; Hostomsky, Z.; Jordan, S.; Matthews, D. Crystal structure of the ribonuclease H domain of HIV-1 reverse transcriptase (1991), Science, 252, 88-95.
[Hachiya 2009] Hachiya, A.; Shimane, K.; Sarafianos, S.G.; Kodama, E.N.; Sakagami, Y.; Negishi, F.; Koizumi, H.; Gatanaga, H.; Matsuoka, M.; Takiguchi, M.; Oka, S. Clinical relevance of substitutions in the connection subdomain and RNase H domain of HIV-1 reverse transcriptase from a cohort of antiretroviral treatment-naive patients (2009), Antiviral Res., 82, 115-121.
[Seckler 2009] Seckler, J.; Howard, K.; Barkley, M.; Wintrode, P. Solution structural dynamics of HIV-1 reverse transcriptase heterodimer (2009), Biochemistry, 48, 7646-7655.
[Mizuno 2010] Mizuno, M.; Yasukawa, K.; Inouye, K. Insight into the mechanism of the stabilization of Moloney murine leukaemia virus reverse transcriptase by eliminating RNase H activity (2010), Biosci. Biotechnol. Biochem., 74, 440-442.
[Esposito 2009] Esposito, F.; Fanti, V.; Marzeddu, R.; Randaccio, P.; Tramontano, E.; Zinzula, L. Validation of a computed radiography device to monitor the HIV-1 RNase H activity (2009), Nucl. Instrum. Meth. Phys. Res. A, 607, 226-228.
[Wahba 2010] Wahba, A.S.; Esmaeili, A.; Damha, M.J.; Hudson, R.H. A single-label phenylpyrrolocytidine provides a molecular beacon-like response reporting HIV-1 RT RNase H activity (2010), Nucleic Acids Res., 38, 1048-1056.
[Himmel 2009] Himmel, D.M.; Maegley, K.A.; Pauly, T.A.; Bauman, J.D.; Das, K.; Dharia, C.; Clark, A.D.; Ryan, K.; Hickey, M.J.; Love, R.A.; Hughes, S.H.; Bergqvist, S.; Arnold, E. Structure of HIV-1 reverse transcriptase with the inhibitor beta-thujaplicinol bound at the RNase H active site (2009), Structure, 17, 1625-1635.
[Xu 2010] Xu, H.; Quan, Y.; Schader, S.; Oliveira, M.; Bar-Magen, T.; Wainberg, M. The M230L nonnucleoside reverse transcriptase inhibitor resistance mutation in HIV-1 reverse transcriptase impairs enzymatic function and viral replicative capacity (2010), Antimicrob. Agents Chemother., 54, 2401-2408.
[Farias 2011] Farias, R.V.; Vargas, D.A.; Castillo, A.E.; Valenzuela, B.; Cote, M.L.; Roth, M.J.; Leon, O. Expression of an Mg2+-dependent HIV-1 RNase H construct for drug screening (2011), Antimicrob. Agents Chemother., 55, 4735-4741.
[Yanagita 2011] Yanagita, H.; Urano, E.; Matsumoto, K.; Ichikawa, R.; Takaesu, Y.; Ogata, M.; Murakami, T.; Wu, H.; Chiba, J.; Komano, J.; Hoshino, T. Structural and biochemical study on the inhibitory activity of derivatives of 5-nitro-furan-2-carboxylic acid for RNase H function of HIV-1 reverse transcriptase (2011), Bioorg. Med. Chem., 19, 816-825.
[Kumar 2010] Kumar, A. Binding of dumbbell oligonucleotides to MoMuLV reverse transcriptase: inhibitory properties of RNase H activity (2010), E-J. Chem., 7, 701-708.
[Biondi 2010] Biondi, M.J.; Beilhartz, G.L.; McCormick, S.; Goette, M. N348I in HIV-1 reverse transcriptase can counteract the nevirapine-mediated bias toward RNase H cleavage during plus-strand initiation (2010), J. Biol. Chem., 285, 26966-26975.
[Billamboz 2011b] Billamboz, M.; Bailly, F.; Lion, C.; Touati, N.; Vezin, H.; Calmels, C.; Andreola, M.; Christ, F.; Debyser, Z.; Cotelle, P. Magnesium chelating 2-hydroxyisoquinoline-1,3(2H, 4H)-diones, as inhibitors of HIV-1 integrase and/or the HIV-1 reverse transcriptase ribonuclease H domain: Discovery of a novel selective inhibitor of the ribonuclease H function (2011), J. Med. Chem., 54, 1812-1824.
[Chung 2011] Chung, S.; Himmel, D.; Jiang, J.; Wojtak, K.; Bauman, J.; Rausch, J.; Wilson, J.; Beutler, J.; Thomas, C.; Arnold, E.; Le Grice, S. Synthesis, activity, and structural analysis of novel alpha-hydroxytropolone inhibitors of human immunodeficiency virus reverse transcriptase-associated ribonuclease H (2011), J. Med. Chem., 54, 4462-4473.
[Su 2010] Su, H.P.; Yan, Y.; Prasad, G.S.; Smith, R.F.; Daniels, C.L.; Abeywickrema, P.D.; Reid, J.C.; Loughran, H.M.; Kornienko, M.; Sharma, S.; Grobler, J.A.; Xu, B.; Sardana, V.; Allison, T.J.; Williams, P.D.; Darke, P.L.; Hazuda, D.J.; Munshi, S. Structural basis for the inhibition of RNase H activity of HIV-1 reverse transcriptase by RNase H active site-directed inhibitors (2010), J. Virol., 84, 7625-7633.
[Radzvilavicius 2012] Radzvilavicius, T.; Lagunavicius, A. Selective inactivation of M-MuLV RT RNase H activity by site-directed PEGylation: an improved ability to synthesize long cDNA molecules (2012), New Biotechnol., 29, 285-292.
[Lu 2010] Lu, M.; Ngo, W.; Mei, Y.; Munshi, V.; Burlein, C.; Loughran, M.; Williams, P.; Hazuda, D.; Miller, M.; Grobler, J.; Diamond, T.; Lai, M. Purification of untagged HIV-1 reverse transcriptase by affinity chromatography (2010), Protein Expr. Purif., 71, 231-239.
[Singh 2010] Singh, K.; Marchand, B.; Kirby, K.; Michailidis, E.; Sarafianos, S. Structural aspects of drug resistance and inhibition of HIV-1 reverse transcriptase (2010), Viruses, 2, 606-638.
[Beilhartz 2010] Beilhartz, G.; Goette, M. HIV-1 ribonuclease H: structure, catalytic mechanism and inhibitors (2010), Viruses, 2, 900-926.
[Sarafianos 2001] Sarafianos, S.G.; Das, K.; Tantillo, C.; Clark, A.D., Jr.; Ding, J.; Whitcomb, J.M.; Boyer, P.L.; Hughes, S.H.; Arnold, E. Crystal structure of HIV-1 reverse transcriptase in complex with a polypurine tract RNA:DNA (2001), EMBO J., 20, 1449-1461.
[Broecker 2012] Broecker, F.; Andrae, K.; Moelling, K. Premature activation of the HIV RNase H drives the virus into suicide: a novel microbicide? (2012), AIDS Res. Hum. Retroviruses, 28, 1397-1403.
[Zheng 2012] Zheng, X.; Mueller, G.A.; DeRose, E.F.; London, R.E. Metal and ligand binding to the HIV-RNase H active site are remotely monitored by Ile556 (2012), Nucleic Acids Res., 40, 10543-10553.
[Alvarez 2013] Alvarez, M.; Barrioluengo, V.; Afonso-Lehmann, R.N.; Menendez-Arias, L. Altered error specificity of RNase H-deficient HIV-1 reverse transcriptases during DNA-dependent DNA synthesis (2013), Nucleic Acids Res., 41, 4601-4612.
[Das 2014] Das, K.; Martinez, S.E.; Bandwar, R.P.; Arnold, E. Structures of HIV-1 RT-RNA/DNA ternary complexes with dATP and nevirapine reveal conformational flexibility of RNA/DNA: insights into requirements for RNase H cleavage (2014), Nucleic Acids Res., 42, 8125-8137.
[Corona 2016] Corona, A.; Desantis, J.; Massari, S.; Distinto, S.; Masaoka, T.; Sabatini, S.; Esposito, F.; Manfroni, G.; Maccioni, E.; Cecchetti, V.; Pannecouque, C.; Le Grice, S.; Tramontano, E.; Tabarrini, O. Studies on cycloheptathiophene-3-carboxamide derivatives as allosteric HIV-1 ribonuclease H inhibitors (2016), ChemMedChem, 11, 1709-1720 .
[Kankanala 2017] Kankanala, J.; Kirby, K.A.; Huber, A.D.; Casey, M.C.; Wilson, D.J.; Sarafianos, S.G.; Wang, Z. Design, synthesis and biological evaluations of N-hydroxy thienopyrimidine-2,4-diones as inhibitors of HIV reverse transcriptase-associated RNase H (2017), Eur. J. Med. Chem., 141, 149-161 .
[Wang 2018b] Wang, L.; Tang, J.; Huber, A.D.; Casey, M.C.; Kirby, K.A.; Wilson, D.J.; Kankanala, J.; Parniak, M.A.; Sarafianos, S.G.; Wang, Z. 6-Biphenylmethyl-3-hydroxypyrimidine-2,4-diones potently and selectively inhibited HIV reverse transcriptase-associated RNase H (2018), Eur. J. Med. Chem., 156, 680-691 .
[Moelling 2017] Moelling, K.; Broecker, F.; Russo, G.; Sunagawa, S. RNase H as gene modifier, driver of evolution and antiviral defense (2017), Front. Microbiol., 8, 1745 .
[Boyer 2018] Boyer, P.L.; Smith, S.J.; Zhao, X.Z.; Das, K.; Gruber, K.; Arnold, E.; Burke, T.R.; Hughes, S.H. Developing and evaluating inhibitors against the RNase H active site of HIV-1 reverse transcriptase (2018), J. Virol., 92, e02203-17 .
[Murelli 2016] Murelli, R.P.; D'Erasmo, M.P.; Hirsch, D.R.; Meck, C.; Masaoka, T.; Wilson, J.A.; Zhang, B.; Pal, R.K.; Gallicchio, E.; Beutler, J.A.; Le Grice, S.F. Synthetic alpha-hydroxytropolones as inhibitors of HIV reverse transcriptase ribonuclease H activity (2016), MedChemComm, 7, 1783-1788 .
[Permanasari 2015] Permanasari, E.D.; Yasukawa, K.; Kanaya, S. Enzymatic activities of RNase H domains of HIV-1 reverse transcriptase with substrate binding domains of bacterial RNases H1 and H2 (2015), Mol. Biotechnol., 57, 526-538 .
[Ngoutane Mfopa 2018] Ngoutane Mfopa, A.; Corona, A.; Eloh, K.; Tramontano, E.; Frau, A.; Boyom, F.F.; Caboni, P.; Tocco, G. Uvaria angolensis as a promising source of inhibitors of HIV-1 RT-associated RNA-dependent DNA polymerase and RNase H functions (2018), Nat. Prod. Res., 32, 640-647 .
[Zheng 2016] Zheng, X.; Pedersen, L.C.; Gabel, S.A.; Mueller, G.A.; DeRose, E.F.; London, R.E. Unfolding the HIV-1 reverse transcriptase RNase H domain - how to lose a molecular tug-of-war (2016), Nucleic Acids Res., 44, 1776-1788 .
[Figiel 2017] Figiel, M.; Krepl, M.; Poznanski, J.; Golab, A.; Sponer, J.; Nowotny, M. Coordination between the polymerase and RNase H activity of HIV-1 reverse transcriptase (2017), Nucleic Acids Res., 45, 3341-3352 .
[Yang 2018] Yang, F.; Zheng, G.; Fu, T.; Li, X.; Tu, G.; Li, Y.H.; Yao, X.; Xue, W.; Zhu, F. Prediction of the binding mode and resistance profile for a dual-target pyrrolyl diketo acid scaffold against HIV-1 integrase and reverse-transcriptase-associated ribonuclease H (2018), Phys. Chem. Chem. Phys., 20, 23873-23884 .
[Slack 2015] Slack, R.L.; Spiriti, J.; Ahn, J.; Parniak, M.A.; Zuckerman, D.M.; Ishima, R. Structural integrity of the ribonuclease H domain in HIV-1 reverse transcriptase (2015), Proteins, 83, 1526-1538 .
[Ngcapu 2017] Ngcapu, S.; Theys, K.; Libin, P.; Marconi, V.C.; Sunpath, H.; Ndungu, T.; Gordon, M.L. Characterization of nucleoside reverse transcriptase inhibitor-associated mutations in the RNase H region of HIV-1 subtype C infected individuals (2017), Viruses, 9, 330-339 .